# alr to ndoA operon

Organism: Bacillus subtilis 168
Source: SubtiWiki

Genes in order:
1. alr (BSU_04640): alanine racemase
2. ndoAI (BSU_04650): antitoxin
3. ndoA (BSU_04660): mRNA interferase
